Curated lipid reactions of one Mycobacterium tuberculosis H37Rv enzyme (SwissLipids):

1. FMNH2 + 3-hydroxy-9,10-secoandrosta-1,3,5(10)-triene-9,17-dione + O2 => 3,4-dihydroxy-9,10-secoandrosta-1,3,5(10)-triene-9,17-dione + H+ + H2O + FMN (RHEA:31732)
2. 3,17-dihydroxy-9,10-seconandrost-1,3,5(10)-triene-9-one + FMNH2 + O2 => 3,4,17-trihydroxy-9,10-seconandrost-1,3,5(10)-triene-9-one + H2O + FMN + H+ (RHEA:45989)

This is hsaA (Flavin-dependent monooxygenase, oxygenase subunit HsaA, P9WJA1), Mycobacterium tuberculosis H37Rv.